PMID:32513690 Lncfao mouse
GO-CAM causal activity model. Organism: Mus musculus.

Activities:
1. lncRNA binding, enabled by Hadhb [direct assay: PMID 32513690]
   input: MGI:6455519 [PMID 32513690]
   occurs in: mitochondrion [PMID 32513690]

2. activity of Hadhb [direct assay: PMID 32513690]
   occurs in: mitochondrion [PMID 32513690]
   part of: cellular response to lipopolysaccharide (occurs in macrophage) [PMID 32513690]

3. activity of MGI:6455519 [mutant phenotype: PMID 32513690]
   part of: resolution phase response (occurs in macrophage) [PMID 32513690]

4. protein binding, enabled by MGI:6455519 [physical interaction: PMID 32513690]
   occurs in: mitochondrion [PMID 32513690]

5. activity of MGI:6455519 [mutant phenotype: PMID 32513690]
   part of: fatty acid oxidation (occurs in macrophage) [PMID 32513690]

6. activity of MGI:6455519 [direct assay: PMID 32513690]
   part of: cellular response to lipopolysaccharide (occurs in macrophage) [PMID 32513690]

7. activity of MGI:6455519 [mutant phenotype: PMID 32513690]
   part of: gene expression (occurs in macrophage; input Il1b; input S100a8; input Il1a; input Il6; input Nfkb1) [PMID 32513690]

8. activity of MGI:6455519 [mutant phenotype: PMID 32513690]
   part of: inflammatory response to wounding (occurs in skin) [PMID 32513690]

9. activity of MGI:6455519 [mutant phenotype: PMID 32513690]
   part of: metabolic process (occurs in macrophage) [PMID 32513690]

10. activity of MGI:6455519 [mutant phenotype: PMID 32513690]
   part of: tissue regeneration [PMID 32513690]

11. activity of MGI:6455519 [direct assay: PMID 32513690]
   occurs in: cytosol [PMID 32513690]

12. activity of MGI:6455519 [mutant phenotype: PMID 32513690]
   part of: interleukin-6 production (occurs in macrophage) [PMID 32513690]

13. activity of MGI:6455519 [mutant phenotype: PMID 32513690]
   part of: interleukin-1 production (occurs in macrophage) [PMID 32513690]

14. activity of MGI:6455519 [direct assay: PMID 32513690]
   occurs in: mitochondrion [PMID 32513690]

15. acetyl-CoA C-acetyltransferase activity, enabled by Hadhb [direct assay: PMID 32513690]
   occurs in: macrophage [PMID 32513690]

16. activity of MGI:6455519 [mutant phenotype: PMID 32513690]
   part of: regulation of transferase activity (occurs in macrophage) [PMID 32513690]

17. activity of Hadhb [mutant phenotype: PMID 32513690]
   part of: gene expression (occurs in macrophage; input Il1a; input Il6) [PMID 32513690]
Other statements:
- MGI:6455519
- cellular response to lipopolysaccharide
- interleukin-1 production
- interleukin-6 production
- macrophage
- molecular_function

Gene products: Hadhb, Il1a, Il1b, Il6, MGI:6455519, Nfkb1, S100a8